Functional annotations and bioinformatic characterization of unique DEGs in P815 cells infected with H1N1 virus compared with H7N2 virus
Genomic and Bioinformatic Characterization of Mouse Mast Cells (P815) Upon Different Influenza A Virus (H1N1, H5N1, and H7N2) Infections. Caiyun Huo, et al. Front Genet. 2019;10:595. PMC6598080, F4

Functional annotations and bioinformatic characterization of unique DEGs in P815 cells infected with H1N1 virus compared with H7N2 virus. (A,B) The GO biological process terms, GO cellular component terms and GO molecular function terms of unique DEGs in P815 cells infected with H1N1 virus and H7N2 virus were analyzed, respectively. Orange bar chart represented cellular classification of the IAV-regulated unique DEGs in P815 cells. Green bar chart represented molecular classification of the IAV-regulated unique DEGs in P815 cells. Blue bar chart represented biological classification of the IAV - regulated unique DEGs in P815 cells. Purple bar chart represented KEGG pathways of the IAV- regulated unique DEGs in P815 cells. (C) The regulation changes of DEGs involved in IAV signaling pathway. Red represented up-regulated DEGs. Yellow represented down-regulated DEGs.
